CTP biosynthesis via de novo pathway in Geobacillus thermodenitrificans (strain NG80-2)

Class: Pyrimidine metabolism

Sub-pathway: UDP from UMP (UMPK route)
Step 1 of 1: Uridylate kinase, gene pyrH (GTNG_1105), UniProt A4IMC5, EC 2.7.4.22
  UMP + ATP = UDP + ADP [RHEA:24400]
  Regulation: Allosterically activated by GTP. Inhibited by UTP.
  Location: Cytoplasm
  Function: Catalyzes the reversible phosphorylation of UMP to UDP.
  Evidence for the pathway: by sequence model
